Glutathione metabolism: steps and enzymes across species

Class: Sulfur metabolism. Curated in 17 organisms.

Members:
- Glutathione hydrolase proenzyme (EC 3.4.19.13, 2.3.2.2), 7 proteins: an N-terminal (5-L-glutamyl)-[peptide] + an alpha-amino acid = 5-L-glutamyl amino acid + an N-terminal L-alpha-aminoacyl-[peptide]; glutathione + H2O = L-cysteinylglycine + L-glutamate; an S-substituted glutathione + H2O = an S-substituted L-cysteinylglycine + L-glutamate
- Glutathione hydrolase 1 proenzyme (EC 3.4.19.13, 2.3.2.2, 3.4.19.14), 4 proteins: an N-terminal (5-L-glutamyl)-[peptide] + an alpha-amino acid = 5-L-glutamyl amino acid + an N-terminal L-alpha-aminoacyl-[peptide]; glutathione + H2O = L-cysteinylglycine + L-glutamate; an S-substituted glutathione + H2O = an S-substituted L-cysteinylglycine + L-glutamate; leukotriene C4 + H2O = leukotriene D4 + L-glutamate; (13R)-S-glutathionyl-(14S)-hydroxy-(4Z,7Z,9E,11E,16Z,19Z)-docosahexaenoate + H2O = (13R)-S-cysteinylglycyl-(14S)-hydroxy-(4Z,7Z,9E,11E,16Z,19Z)-docosahexaenoate + L-glutamate
- Glutathione hydrolase 6 (EC 3.4.19.13, 2.3.2.2), 4 proteins: an N-terminal (5-L-glutamyl)-[peptide] + an alpha-amino acid = 5-L-glutamyl amino acid + an N-terminal L-alpha-aminoacyl-[peptide]; glutathione + H2O = L-cysteinylglycine + L-glutamate; an S-substituted glutathione + H2O = an S-substituted L-cysteinylglycine + L-glutamate
- Glutathione hydrolase 7 (EC 3.4.19.13, 2.3.2.2), 4 proteins: an N-terminal (5-L-glutamyl)-[peptide] + an alpha-amino acid = 5-L-glutamyl amino acid + an N-terminal L-alpha-aminoacyl-[peptide]; glutathione + H2O = L-cysteinylglycine + L-glutamate; an S-substituted glutathione + H2O = an S-substituted L-cysteinylglycine + L-glutamate
- Glutathione hydrolase 5 proenzyme (EC 3.4.19.13, 2.3.2.2, 3.4.19.14), 3 proteins: glutathione + H2O = L-cysteinylglycine + L-glutamate; an S-substituted glutathione + H2O = an S-substituted L-cysteinylglycine + L-glutamate; leukotriene C4 + H2O = leukotriene D4 + L-glutamate; S-[(2E,6E,10E)-geranylgeranyl]-L-glutathione + H2O = S-[(2E,6E,10E)-geranylgeranyl]-L-cysteinylglycine + L-glutamate; an N-terminal (5-L-glutamyl)-[peptide] + an alpha-amino acid = 5-L-glutamyl amino acid + an N-terminal L-alpha-aminoacyl-[peptide]
- N-acetyltransferase 8 (EC 2.3.1.-, 2.3.1.80), 3 proteins: L-lysyl-[protein] + acetyl-CoA = N(6)-acetyl-L-lysyl-[protein] + CoA + H(+); an S-substituted L-cysteine + acetyl-CoA = an N-acetyl-L-cysteine-S-conjugate + CoA + H(+)
- Bifunctional glutathionylspermidine synthetase/amidase (EC 3.5.1.78, 6.3.1.8), 2 proteins: spermidine + glutathione + ATP = glutathionylspermidine + ADP + phosphate + H(+); glutathionylspermidine + H2O = spermidine + glutathione
- Glutathione hydrolase 1 (EC 3.4.19.13, 2.3.2.2), 1 protein: an N-terminal (5-L-glutamyl)-[peptide] + an alpha-amino acid = 5-L-glutamyl amino acid + an N-terminal L-alpha-aminoacyl-[peptide]; glutathione + H2O = L-cysteinylglycine + L-glutamate; an S-substituted glutathione + H2O = an S-substituted L-cysteinylglycine + L-glutamate
- Glutathione hydrolase 2 (EC 3.4.19.13, 2.3.2.2), 1 protein: an N-terminal (5-L-glutamyl)-[peptide] + an alpha-amino acid = 5-L-glutamyl amino acid + an N-terminal L-alpha-aminoacyl-[peptide]; glutathione + H2O = L-cysteinylglycine + L-glutamate; an S-substituted glutathione + H2O = an S-substituted L-cysteinylglycine + L-glutamate
- Glutathione hydrolase 3 (EC 3.4.19.13, 2.3.2.2), 1 protein: an N-terminal (5-L-glutamyl)-[peptide] + an alpha-amino acid = 5-L-glutamyl amino acid + an N-terminal L-alpha-aminoacyl-[peptide]; glutathione + H2O = L-cysteinylglycine + L-glutamate; an S-substituted glutathione + H2O = an S-substituted L-cysteinylglycine + L-glutamate
- Putative glutathione hydrolase 3 proenzyme (EC 3.4.19.13, 2.3.2.2), 1 protein: an N-terminal (5-L-glutamyl)-[peptide] + an alpha-amino acid = 5-L-glutamyl amino acid + an N-terminal L-alpha-aminoacyl-[peptide]; glutathione + H2O = L-cysteinylglycine + L-glutamate; an S-substituted glutathione + H2O = an S-substituted L-cysteinylglycine + L-glutamate
- Glutathione hydrolase proenzyme 1 (EC 3.4.19.13, 2.3.2.2), 1 protein: an N-terminal (5-L-glutamyl)-[peptide] + an alpha-amino acid = 5-L-glutamyl amino acid + an N-terminal L-alpha-aminoacyl-[peptide]; glutathione + H2O = L-cysteinylglycine + L-glutamate; an S-substituted glutathione + H2O = an S-substituted L-cysteinylglycine + L-glutamate
- Glutathione hydrolase proenzyme 2 (EC 3.4.19.13, 2.3.2.2), 1 protein: an N-terminal (5-L-glutamyl)-[peptide] + an alpha-amino acid = 5-L-glutamyl amino acid + an N-terminal L-alpha-aminoacyl-[peptide]; glutathione + H2O = L-cysteinylglycine + L-glutamate; an S-substituted glutathione + H2O = an S-substituted L-cysteinylglycine + L-glutamate
- Glutathione hydrolase proenzyme (EC 3.4.19.13, 2.3.2.2, 3.4.19.14), 1 protein: an N-terminal (5-L-glutamyl)-[peptide] + an alpha-amino acid = 5-L-glutamyl amino acid + an N-terminal L-alpha-aminoacyl-[peptide]; glutathione + H2O = L-cysteinylglycine + L-glutamate; an S-substituted glutathione + H2O = an S-substituted L-cysteinylglycine + L-glutamate; leukotriene C4 + H2O = leukotriene D4 + L-glutamate
- Glutathione hydrolase proenzyme kpbP (EC 3.4.19.13, 2.3.2.2, 3.4.19.14), 1 protein: an N-terminal (5-L-glutamyl)-[peptide] + an alpha-amino acid = 5-L-glutamyl amino acid + an N-terminal L-alpha-aminoacyl-[peptide]; glutathione + H2O = L-cysteinylglycine + L-glutamate; an S-substituted glutathione + H2O = an S-substituted L-cysteinylglycine + L-glutamate; leukotriene C4 + H2O = leukotriene D4 + L-glutamate
